FGFR4 ligand binding and activation
Signed pathway graph from Reactome. Organism: Homo sapiens.
Genes (4): CBL, FGFR4, GRB2, SDC2

ATP activates or gives rise to (+) ADP; Activated FGFR4 homodimer
Activated FGFR complexed with phosphorylated FRS2, GRB2  and CBL inhibits (-) FGFR4 homodimer bound to FGF
FGFR4 homodimer activates or gives rise to (+) FGFR4 homodimer bound to FGF
Heparan Sulphate activates or gives rise to (+) FGFR4 homodimer bound to FGF
SDC2 activates or gives rise to (+) FGFR4 homodimer bound to FGF
FGFR4 homodimer bound to FGF activates or gives rise to (+) ADP; Activated FGFR4 homodimer